cranial skeleton system development enabled by pax1a Drer and pax1b Dre
Organism: Danio rerio
Type: Gene Ontology causal activity model

Activities:
1. activity of pax1a [mutant phenotype: PMID 32061871]
   is causally upstream of or within cranial skeletal system development [genetic interaction, mutant phenotype: PMID 32061871]

2. activity of pax1b [mutant phenotype: PMID 32061871]
   is causally upstream of or within cranial skeletal system development [genetic interaction, mutant phenotype: PMID 32061871]

Gene products: pax1a, pax1b